cyclohexene oxide
organism not stated, Comparative Toxicogenomics Database, MeSH C007193

Cyclohexene oxide results in decreased activity of protein:
- EPHX1 (PMID 17204581)
